A human gene variant entry

Variations:
  mutations; OmimVar: 150320

Networks:
  Integrin signaling (nt06548)

Diseases:
  Poretti-Boltshauser syndrome (H02464)

The variant described above: LAMA1 mutation
KEGG variant 284217v1, Homo sapiens
Type: Loss of function
Gene: LAMA1  laminin subunit alpha-1 precursor

References:
  Aldinger KA et al. Mutations in LAMA1 cause cerebellar dysplasia and cysts with and without retinal dystrophy. Am J Hum Genet 95:227-34 (2014) PMID:25105227
